MNXR174927: oligopeptide-transporting ATPase

Reaction: H(+) [side 1] + ADP [side 1] + bistratamide E [side 1] + phosphate [side 1] = ATP [side 1] + bistratamide E [side 2] + H2O [side 1]
Mass and charge balanced. Transport between compartments.
Compounds:
- H(+) (MNXM1; mnx:PROTON), H, charge 1, SMILES [H+]
- ADP (MNXM40333; chebi:456216), C10H12N5O10P2, charge -3, SMILES NC1=NC=NC2=C1N=CN2[C@@H]1O[C@H](COP(=O)([O-])OP(=O)([O-])[O-])[C@@H](O)[C@H]1O
- bistratamide E (MNXM44462; chebi:65504), C25H34N6O4S2, charge 0, SMILES CC(C)[C@@H]1NC(=O)C2=CSC(=N2)[C@H](C(C)C)NC(=O)C2=CSC(=N2)[C@H](C(C)C)NC(=O)[C@H]2N=C1O[C@@H]2C
- phosphate (MNXM9; chebi:43474), HO4P, charge -2, SMILES [H]OP(=O)([O-])[O-]
- ATP (MNXM3; chebi:30616), C10H12N5O13P3, charge -4, SMILES NC1=NC=NC2=C1N=CN2[C@@H]1O[C@H](COP(=O)([O-])OP(=O)([O-])OP(=O)([O-])[O-])[C@@H](O)[C@H]1O
- H2O (WATER; mnx:WATER), H2O, charge 0, SMILES [H]O[H]
EC numbers: 3.6.3.23 (Transferred entry: 7.4.2.6)

The same reaction in each source database:
- ModelSEED rxn18614 (oligopeptide-transporting ATPase; 3.6.3.23-RXN.ce.metaexp.CPD-10391_CPD-10391; ATP phosphohydrolase (oligopeptide-importing); oligopeptide permease): H2O [inside] + ATP [inside] + bistratamide E [outside] = ADP [inside] + Phosphate [inside] + H+ [inside] + bistratamide E [inside]
